Organism: Homo sapiens

Steps, following the curated links (steps without a link are placed after those that make their inputs):

(1) Pyridoxamine is phosphorylated
Equation: PXA + ATP → PXAP + ADP
Location: cytosol
Catalyst: 2xPDXK:2xZn2+, pyridoxal kinase activity (EC 2.7.1.35)
Pyridoxal kinase (PDXK) catalyzes the ATP-dependent phosphorylation of pyridoxamine (PXA) to form pyridoxamine phosphate (PXAP) (Lee et al. 2000, di Salvo et al. 2004).
Where:
  PXA = pyridoxamine
  PXAP = pyridoxamine 5'-phosphate
  2xPDXK:2xZn2+ = complex of 2 PDXK, 2 Zn2+
References, PMID: 10987144, 15249053
Next: step 2

(2) 2xPNPO:2xFMN oxidizes PXAP to PXLP
Equation: PXAP + O2 + H2O → NH4+ + PXLP + H2O2
Location: cytosol
Catalyst: 2xPNPO:2xFMN, pyridoxamine phosphate oxidase activity (EC 1.4.3.5)
Pyridoxine-5'-phosphate oxidase (PNPO) is able to oxidize pyridoxamine phosphate (PXAP) to pyridoxal 5'-phosphate (PXLP) (Kang et al. 2004).
Where:
  PXLP = pyridoxal 5'-phosphate(2-)
  2xPNPO:2xFMN = complex of 2 PNPO, 2 FMN
References, PMID: 15182361

(3) Pyridoxine is phosphorylated
Equation: PDX + ATP → ADP + PDXP
Location: cytosol
Catalyst: 2xPDXK:2xZn2+, pyridoxal kinase activity (EC 2.7.1.35)
Pyridoxal kinase (PDXK) catalyzes the ATP-dependent phosphorylation of pyridoxine (PDX) to form pyridoxine phosphate (PDXP) (Lee et al. 2000, di Salvo et al. 2004).
Where:
  PDX = pyridoxine
  PDXP = pyridoxine 5'-phosphate
References, PMID: 10987144, 15249053
Next: step 4

(4) 2xPNPO:2xFMN oxidizes PDXP to PXLP
Equation: PDXP + O2 → PXLP + H2O2
Location: cytosol
Catalyst: 2xPNPO:2xFMN, pyridoxamine phosphate oxidase activity (EC 1.4.3.5)
Pyridoxine-5'-phosphate oxidase (PNPO) is able to oxidize pyridoxine phosphate (PDXP) to pyridoxal 5'-phosphate (PXLP) (Kang et al. 2004).
References, PMID: 15182361

(5) AOX1 oxidises PXL to PDXate
Equation: O2 + H2O + PXL → PDXate + H2O2
Location: cytosol
Catalyst: 2xAOX1:cofactors, aldehyde oxidase activity (EC 1.2.3.1)
Aldehyde oxidase (AOX1) is a complex molybdo-flavoprotein that belongs to the xanthine oxidase family. It is active as a homodimer, with each monomer binding two distinct [2Fe2S] clusters, FAD and the molybdenum cofactor. AOX1 plays an important role in the metabolism of drugs based on its broad substrate specificity oxidising aromatic aza-heterocycles and aldehydes (Hartmann et al. 2012).
Where:
  PXL = pyridoxal
  PDXate = 4-pyridoxate
  2xAOX1:cofactors = complex of 2 AOX1:cofactors
  AOX1:cofactors = complex of 2 (4Fe-4S)(2+), MPT, FAD(3-), AOX1
  (4Fe-4S)(2+) = tetra-mu3-sulfido-tetrairon(2+)
  MPT = molybdopterin
References, PMID: 22279051

(6) 2xPDXK:2xZn2+ phosphorylates PXL
Equation: PXL + ATP → ADP + PXLP
Location: cytosol
Catalyst: 2xPDXK:2xZn2+, pyridoxal kinase activity (EC 2.7.1.35)
Pyridoxal kinase (PDXK) catalyzes the ATP-dependent phosphorylation of pyridoxal (PXL) to form pyridoxal 5'-phosphate (PXLP) (Lee et al. 2000, di Salvo et al. 2004).
References, PMID: 10987144, 15249053

Members (3): AOX1, PDXK, PNPO

Pathway: Vitamin B6 activation to pyridoxal phosphate
Reactome R-HSA-964975; GO: vitamin B6 metabolic process (GO:0042816)

Part of: Metabolism of water-soluble vitamins and cofactors

Animals cannot synthesize pyridoxal 5'-phosphate (PLP) which is a ligand in aminotransferases and other enzymes. PLP's accessible derivatives pyridoxine, pyridoxal, and pyridoxamine are traditionally called vitamins B6. They are taken up nutritionally from bacteria and plants, but also created from PLP in the body. The pathways used to recycle PLP from these three compounds can therefore be called vitamin B6 activation as well as PLP salvage. Because of the close similarity of the molecules, only two enzymes are needed for the task (McCormick & Chen, 1999).
References, PMID: 10024608